FLO5 (SGD:S000001254)
GO-CAM causal activity model. Organism: Saccharomyces cerevisiae S288C.

Annotated activities:
- FLO5 has D-mannose binding [mutant phenotype: PMID 2665372]
- FLO5 acts in flocculation [mutant phenotype: PMID 19420680]
- FLO5 acts in cell-substrate adhesion [mutant phenotype: PMID 19087208]
Other statements:
- FLO5 (located in cell periphery) [high throughput direct assay: PMID 26928762]
- FLO5 (located in fungal-type cell wall) [direct assay: PMID 9483793]